Relations of Homo sapiens HOXC13-AS in Comparative Toxicogenomics Database, through Pathway Commons
Pathway Commons computed the links between genes from records about chemicals. Many just mean that two genes share a chemical or a treatment in the cited papers.

HOXC13-AS controls expression of HOXC13 [PMID 33656867].
HOXC13-AS is affected by hydroxyl [PMID 33656867]; ozone [PMID 33656867].